Arabidopsis thaliana: enzymatic reactions outside pathways, EC 3.7

Source: AraCyc

Reactions:
- (2Z,4E)-2-hydroxy-6-oxonona-2,4-diene-1,9-dioate + H2O => (2Z)-2-hydroxypenta-2,4-dienoate + succinate + H+ (EC 3.7.1.14; MHPCHYDROL-RXN)
   enzyme: 2-hydroxy-6-oxonona-2,4-dienedioate hydrolase, encoded by AT5G39220
- (2Z,4E,7E)-2-hydroxy-6-oxonona-2,4,7-triene-1,9-dioate + H2O => (2Z)-2-hydroxypenta-2,4-dienoate + fumarate + H+ (EC 3.7.1.14; RXN-12070)
   enzyme: 2-hydroxy-6-oxonona-2,4-dienedioate hydrolase, encoded by AT5G39220
- 2,6-dioxo-6-phenylhexa-3-enoate + H2O => 2-oxopent-4-enoate + benzoate + H+ (EC 3.7.1.8; 3.7.1.8-RXN)
   enzyme: 2,6-dioxo-6-phenylhexa-3-enoate hydrolase, encoded by AT1G74280, AT3G48410, AT2G36290, AT1G74300, AT3G03240, AT5G22460
- (1E,2Z)-3-hydroxy-5,9,17-trioxo-4,5:9,10-disecoandrosta-1 (10),2-dien-4-oate + H2O => 3-[(3aS,4S,7aS)-7a-methyl-1,5-dioxo-octahydro-1H-inden-4-yl]propanoate + (2Z,4Z)-2-hydroxyhexa-2,4-dienoate + H+ (EC 3.7.1.17; RXN-12718)
   enzyme: 4,5-9,10-diseco-3-hydroxy-5,9,17-trioxoandrosta-1(10),2-diene-4-oate hydrolase, encoded by AT1G74280, AT3G48410, AT2G36290, AT1G74300, AT3G03240, AT5G41900, AT5G22460
- (2Z,4E)-2-hydroxy-6-oxohexa-2,4-dienoate + H2O => (2Z)-2-hydroxypenta-2,4-dienoate + formate + H+ (EC 3.7.1.9; 3.7.1.9-RXN)
   enzyme: 2-hydroxymuconate-6-semialdehyde hydrolase, encoded by AT4G24140
